ASCL2 (Homo sapiens): relations recorded in Comparative Toxicogenomics Database
This database curates links between chemicals and genes. Its gene-to-gene pairs are inferred by rule, often only because both genes are linked to the same chemical, so the cited papers may not show a direct effect.

ASCL2 has its expression controlled by EGF [PMID 24758408]; TGFB1 [PMID 30165855].
ASCL2 is affected by 17beta-estradiol [PMID 24758408, 30165855]; 2-palmitoylglycerol [PMID 37199045]; Arsenic [PMID 32525701]; Tungsten carbide [PMID 18078969]; all-trans-retinoic acid [PMID 23830798]; benzo[a]pyrene [PMID 19770486, 22316170, 27901495]; bezafibrate [PMID 15708366]; butanal [PMID 26079696]; cadmium atom [PMID 21120746]; cobalt atom [PMID 18078969]; cobalt dichloride [PMID 15708366]; copper(II) sulfate [PMID 19549813]; deoxynivalenol [PMID 19438726]; linoleic acid [PMID 15708366]; nickel atom [PMID 14575637]; silicon dioxide [PMID 25895662]; trichostatin A [PMID 14575637]; valproic acid [PMID 29154799].